Organism: Methylococcus capsulatus (strain ATCC 33009 / NCIMB 11132 / Bath)

Sub-pathway: CMP-3-deoxy-D-manno-octulosonate from 3-deoxy-D-manno-octulosonate and CTP
Step 1 of 1: 3-deoxy-manno-octulosonate cytidylyltransferase, gene kdsB (MCA0635), UniProt Q60B47, EC 2.7.7.38
  3-deoxy-alpha-D-manno-oct-2-ulosonate + CTP = CMP-3-deoxy-beta-D-manno-octulosonate + diphosphate [RHEA:23448]
  Location: Cytoplasm
  Evidence for the pathway: by sequence model

Pathway: CMP-3-deoxy-D-manno-octulosonate biosynthesis (nucleotide-sugar biosynthesis) in Methylococcus capsulatus (strain ATCC 33009 / NCIMB 11132 / Bath).
